5,5-dimethyl-3-(3-fluorophenyl)-4-(4-methylsulfonyl)phenyl-2(5H)-furanone
Homo sapiens, Comparative Toxicogenomics Database, MeSH C106876

5,5-dimethyl-3-(3-fluorophenyl)-4-(4-methylsulfonyl)phenyl-2(5H)-furanone results in decreased activity of protein:
- PTGS1 (PMID 9146894)

Interactions in context:
- 5,5-dimethyl-3-(3-fluorophenyl)-4-(4-methylsulfonyl)phenyl-2(5H)-furanone inhibits the reaction [IL1B protein results in increased abundance of Dinoprostone] (PMID 19751497)
- 5,5-dimethyl-3-(3-fluorophenyl)-4-(4-methylsulfonyl)phenyl-2(5H)-furanone inhibits the reaction [PDGFA results in increased abundance of Dinoprostone] (PMID 19201774)
- 5,5-dimethyl-3-(3-fluorophenyl)-4-(4-methylsulfonyl)phenyl-2(5H)-furanone inhibits the reaction [PDGFA results in increased abundance of Epoprostenol] (PMID 19201774)
- 5,5-dimethyl-3-(3-fluorophenyl)-4-(4-methylsulfonyl)phenyl-2(5H)-furanone binds to and results in decreased activity of PTGS2 protein (PMID 9146894)
- Arachidonic Acid inhibits the reaction [5,5-dimethyl-3-(3-fluorophenyl)-4-(4-methylsulfonyl)phenyl-2(5H)-furanone binds to and results in decreased activity of PTGS2 protein] (PMID 9146894)

Effects on cell and tissue processes:
- 5,5-dimethyl-3-(3-fluorophenyl)-4-(4-methylsulfonyl)phenyl-2(5H)-furanone inhibits the reaction [PDGFA results in increased cell population proliferation], in Hepatic Stellate Cells (PMID 19201774)
